MetaCyc pathway: eupatolitin 3-O-glucoside biosynthesis

12 reactions in ModelSEED biochemistry, ordered through shared intermediates.

1. rxn04625 | UDP-glucose:flavonol 7-O-beta-D-glucosyltransferase | UDP-glucose + Quercetin <=> UDP + 2 H+ + Quercimeritrin | EC 2.4.1.237
2. rxn24728 | RXN-8264.c | Quercetin + UDP-GLUCOSE => UDP + 2 H+ + Quercetin 7-O-glucoside | EC 2.4.1.237
3. rxn37929 | 2.4.1.237-RXN.e.maizeexp.CPD-12575_CPD-520_CPD-8006 | UDP-glucose + Quercetin => UDP + 2 H+ + Quercetin 7-O-glucoside | EC 2.4.1.237
4. rxn41435 | unnamed reaction | S-Adenosyl-L-methionine + Quercetin <=> S-Adenosyl-homocysteine + 2 H+ + Rhamnetin
5. rxn43633 | flavonol 6-monooxygenase | O2 + Quercetin + Reduced flavin <=> H2O + 3 H+ + Quercetagetin + Flavin
6. rxn44128 | unnamed reaction | S-Adenosyl-L-methionine + Quercetagetin <=> S-Adenosyl-homocysteine + H+ + Patuletin
7. rxn42696 | unnamed reaction | UDP-glucose + Patuletin <=> UDP + 2-(3,4-dihydroxyphenyl)-3,5-dihydroxy-6-methoxy-4-oxo-4H-chromen-7-yl beta-D-glucopyranoside
8. rxn44991 | unnamed reaction | S-Adenosyl-L-methionine + Patuletin <=> S-Adenosyl-homocysteine + Eupatolitin
9. rxn47327 | eupatolitin 3-O-rhamnosyltransferase | UDP-L-rhamnose + Eupatolitin <=> UDP + H+ + 2-(3,4-dihydroxyphenyl)-5-hydroxy-6,7-dimethoxy-4-oxo-4H-chromen-3-yl 6-deoxy-beta-D-gulopyranoside | dG'0 -18.7 +/- 0.4 kcal/mol (eQuilibrator)
10. rxn47335 | unnamed reaction | UDP-glucose + Eupatolitin <=> UDP + H+ + eupatolitin 3-O-glucoside | dG'0 -18.1 +/- 0.5 kcal/mol (eQuilibrator)
11. rxn48216 | quercetagetin 7-glucoside 6-O-methyltransferase | S-Adenosyl-L-methionine + quercetagetin 7-O-glucoside <=> S-Adenosyl-homocysteine + H+ + 2-(3,4-dihydroxyphenyl)-3,5-dihydroxy-6-methoxy-4-oxo-4H-chromen-7-yl beta-D-glucopyranoside
12. rxn48295 | unnamed reaction | UDP-glucose + Quercetagetin <=> UDP + quercetagetin 7-O-glucoside

Classes: Flavonol Biosynthesis; Flavonoid Biosynthesis; Phenylpropanoid Derivative Biosynthesis; Secondary Metabolite Biosynthesis